Ctsd (MGI:MGI:88562)
Organism: Mus musculus
Type: Gene Ontology causal activity model

Annotated activities:
- Ctsd has aspartic-type endopeptidase activity; occurs in adipocyte [PMID 19293336]
- Ctsd has endopeptidase activity [PMID 26467158]
- Ctsd has hydrolase activity [PMID 19710420]
- Ctsd acts causally upstream of or within autophagosome assembly [PMID 15452145]
- Ctsd acts causally upstream of or within proteolysis (occurs in cerebellum; occurs in granule cell) [PMID 15588329]
- Ctsd has peptidase activity [PMID 16423528]
- Ctsd has peptidase activity; occurs in cerebellum; occurs in granule cell [PMID 15588329]
Other statements:
- Ctsd (located in extracellular region) [PMID 19710420]
- Ctsd (located in lysosome (part of CNS neuron (sensu Vertebrata); part of cerebral cortex)) [PMID 16242638]
- Ctsd (located in lysosome (part of columnar/cuboidal epithelial cell)) [PMID 12775715]
- Ctsd (located in lysosome (part of epididymis)) [PMID 9645704]
- Ctsd (located in lysosome (part of epididymis; part of ciliated epithelial cell)) [PMID 10591619]
- Ctsd (located in lysosome) [PMID 15452145]
- Ctsd (located in lysosome) [PMID 28504966]
- Ctsd (located in mitochondrion (part of brain)) [PMID 14651853]
- Ctsd (located in mitochondrion (part of heart)) [PMID 14651853]
- Ctsd (located in mitochondrion (part of liver)) [PMID 14651853]
- Ctsd (located in mitochondrion (part of metanephros)) [PMID 14651853]